A biochemical reaction

## Equation
Artemisinic aldehyde + Oxygen + [Reduced NADPH---hemoprotein reductase] <=> Artemisinate + [Oxidized NADPH---hemoprotein reductase] + H2O

## Compounds
- H2O (C00001, H2O)
- Oxygen (C00007, O2)
- [Reduced NADPH---hemoprotein reductase] (C03024)
- [Oxidized NADPH---hemoprotein reductase] (C03161)
- Artemisinic aldehyde (C20308, C15H22O)
- Artemisinate (C20309)

## Substrate-product pairs
- Artemisinic aldehyde / Artemisinate (RC00254)

Name of this reaction: artemisinic-aldehyde,[reduced NADPH---hemoprotein reductase]:oxygen 12-oxidoreductase
KEGG reaction R10025

## Enzymes
- amorpha-4,11-diene 12-monooxygenase (EC 1.14.14.114)
- Transferred to 1.14.14.114 (EC 1.14.13.158)

## Comment
- the last step of three-step reaction (see R10026, R10023+R10024+R10025)

## Cross-references
- RHEA: 33014
